Reactions and enzymes of one metabolic pathway
1. D-sorbitol + oxidized electron carrier = keto-L-sorbose + reduced two electron carrier
   enzyme: D-sorbitol dehydrogenase (acceptor) (EC 1.1.99.21)
   note: natural substrates, generic
   ids: MetaCyc D-SORBITOL-DEHYDROGENASE-RXN
2. L-sorbosone 1,4-lactone + oxidized electron carrier = L-ascorbate + reduced two electron carrier + H+
   enzyme: no enzyme assigned
   note: natural substrates, generic
   ids: MetaCyc RXN-8781
3. keto-L-sorbose + oxidized electron carrier = L-sorbosone + reduced two electron carrier
   enzyme: L-sorbose 1-dehydrogenase (EC 1.1.99.32)
   note: natural substrates, generic
   ids: MetaCyc RXN-8782
4. L-sorbosone = 2-dehydro-L-gulonolactone
   enzyme: no enzyme assigned; spontaneous reaction (EC 0.0.0.0)
   note: natural substrates
   ids: MetaCyc RXN-8780; BRENDA BR52874
Gene names in square brackets are Swiss-Prot proteins with that EC number.

Pathway: L-ascorbate biosynthesis III (D-sorbitol pathway) (MetaCyc pathway; reactions matched in BKMS-react)